Theophylline
Rattus norvegicus, Comparative Toxicogenomics Database, MeSH D013806

Theophylline results in decreased expression of mRNA:
- Acadm, Apex1, Asl, Ceacam1, Ctsl, Cyp2d3, Gpx1, Gstm3, Hibadh, Lipc, Mug1, Myc, Otc, Pklr, Ptma, Spin2b, Srebf1, Thrsp, Tp53 (PMID 17522070)
- Adora1 (PMID 12153486)

Theophylline results in increased expression of mRNA:
- Calu, Clu, Fabp1, Fga, Fgb, Gck, Krt8, Lbp, Lgals3, Slco1b2, Timp1 (PMID 17522070)
- Cyss, Pde3a (PMID 16651698)
- Acp5 (PMID 26851681)
- Gnai1 (PMID 15708489)

Theophylline affects the expression of mRNA:
- Psmb1, Psmb10, Psmb2, Psmb5, Psmb8, Psmb9, Uba1, Ube2d3, Uchl1 (PMID 16988215)

Theophylline results in decreased expression of protein:
- Gnai1, Gnai2, Gnas (PMID 15708489)
- Gnaq, Grm1, Plcb1 (PMID 15998294)
- Cyp27a1, Cyp2r1 (PMID 26851681)

Theophylline results in increased expression of protein:
- Acp5, Fgf23, Pth (PMID 26851681)

Theophylline results in decreased activity of protein:
- Adora1 (PMID 15708489)

Theophylline results in increased activity of protein:
- Aoc1 (PMID 2860926)

Theophylline affects the localization of protein:
- Lipe (PMID 11160373)

Interactions in context:
- Theophylline binds to and results in decreased activity of ADORA1 protein (PMID 14992338, 9535120)
- [Theophylline results in increased abundance of Cyclic AMP] which results in increased activity of BRAF protein (PMID 21693435)
- Theophylline inhibits the reaction [Phenylisopropyladenosine results in increased expression of CAT protein] (PMID 15792369)
- Sorafenib inhibits the reaction [[Theophylline results in increased abundance of Cyclic AMP] which results in increased expression of CCND1 protein] (PMID 21693435)
- [Theophylline results in increased abundance of Cyclic AMP] which results in increased expression of CCND1 protein (PMID 21693435)
- Sorafenib inhibits the reaction [[Theophylline results in increased abundance of Cyclic AMP] which results in increased expression of CDKN1B protein] (PMID 21693435)
- [Theophylline results in increased abundance of Cyclic AMP] which results in increased expression of CDKN1B protein (PMID 21693435)
- andrographolide affects the reaction [CYP1A2 protein results in increased metabolism of Theophylline] (PMID 20096675)
- CYP1A2 protein affects the metabolism of Theophylline (PMID 15720787, 15985363)
- CYP1A2 protein results in increased metabolism of Theophylline (PMID 20096675)
- Plant Extracts affects the reaction [CYP1A2 protein results in increased metabolism of Theophylline] (PMID 20096675)
- rutecarpine promotes the reaction [CYP1A2 protein affects the metabolism of Theophylline] (PMID 15720787)
- CYP2E1 protein affects the metabolism of Theophylline (PMID 15985363)
- Calcifediol inhibits the reaction [Theophylline results in increased expression of FGF23 protein] (PMID 26851681)
- Theophylline inhibits the reaction [Haloperidol results in increased expression of FOS mRNA] (PMID 10199625)
- Theophylline inhibits the reaction [Reserpine results in increased expression of FOS protein] (PMID 8577368)
- Theophylline inhibits the reaction [Phenylisopropyladenosine results in increased expression of GSR protein] (PMID 15792369)
- Theophylline inhibits the reaction [Indomethacin results in increased expression of IL1B protein] (PMID 16133968)
- INS1 protein inhibits the reaction [[Theophylline co-treated with Norepinephrine] results in increased abundance of Cyclic AMP] (PMID 4306506)
- INS1 protein inhibits the reaction [[Theophylline co-treated with POMC protein] results in increased abundance of Cyclic AMP] (PMID 4306506)
- [Theophylline co-treated with INS1 protein] results in decreased abundance of Cyclic AMP (PMID 4306506)
- Theophylline inhibits the reaction [Indomethacin results in increased activity of MPO protein] (PMID 16133968)
- Theophylline inhibits the reaction [Indomethacin results in increased expression of NOS2 protein] (PMID 16133968)
- Theophylline inhibits the reaction [Haloperidol results in increased expression of NTS mRNA] (PMID 10199625)
- Theophylline inhibits the reaction [[3,4-dihydroxyphenylglycol co-treated with Guanosine 5'-O-(3-Thiotriphosphate)] results in increased activity of PLCB1 protein] (PMID 15998294)
- Theophylline inhibits the reaction [3,4-dihydroxyphenylglycol results in increased activity of PLCB1 protein] (PMID 15998294)
- Theophylline inhibits the reaction [Guanosine 5'-O-(3-Thiotriphosphate) results in increased activity of PLCB1 protein] (PMID 15998294)
- [Theophylline co-treated with POMC protein] results in increased abundance of Cyclic AMP (PMID 4306506)
- Calcifediol inhibits the reaction [Theophylline results in increased expression of PTH protein] (PMID 26851681)
- Theophylline inhibits the reaction [Indomethacin results in increased expression of TNF protein] (PMID 16133968)
- Theophylline inhibits the reaction [Lipopolysaccharides results in increased secretion of TNF protein] (PMID 8162974)

Effects on cell and tissue processes:
- Theophylline results in decreased bone regeneration, in Femur (PMID 26851681)
- Calcifediol inhibits the reaction [Theophylline results in decreased calcium ion homeostasis], in Urine (PMID 26851681)
- Calcifediol inhibits the reaction [[Theophylline results in decreased calcium ion homeostasis] which results in increased abundance of Calcium], in Urine (PMID 26851681)
- Theophylline results in decreased calcium ion homeostasis, in Urine (PMID 26851681)
- [Theophylline results in decreased calcium ion homeostasis] which results in increased abundance of Calcium, in Urine (PMID 26851681)
- Theophylline affects cAMP catabolic process, in Bone Marrow, Mesenchymal Stem Cells (PMID 26851681)
- (3R)-((2,3-dihydro-5-methyl-3-((4-morpholinyl)methyl)pyrrolo-(1,2,3-de)-1,4-benzoxazin-6-yl)(1-naphthalenyl))methanone inhibits the reaction [Theophylline promotes the reaction [Magnesium affects cellular calcium ion homeostasis]], in Hippocampus, Neurons, Cells, Cultured (PMID 27262380)
- Theophylline promotes the reaction [Magnesium affects cellular calcium ion homeostasis], in Hippocampus, Neurons, Cells, Cultured (PMID 27262380)
- Calcitriol inhibits the reaction [Theophylline affects glutathione metabolic process], in Skull, Osteoblasts, Cells, Cultured (PMID 26851681)
- Calcitriol inhibits the reaction [[Theophylline affects glutathione metabolic process] which results in decreased abundance of Glutathione], in Skull, Osteoblasts, Cells, Cultured (PMID 26851681)
- Theophylline affects glutathione metabolic process, in Skull, Osteoblasts, Cells, Cultured (PMID 26851681)
- [Theophylline affects glutathione metabolic process] which results in decreased abundance of Glutathione, in Skull, Osteoblasts, Cells, Cultured (PMID 26851681)
- Theophylline results in increased glycogen catabolic process, in Hepatocytes (PMID 14577594)
- Theophylline inhibits the reaction [Adenosine promotes the reaction [Antigens results in increased histamine secretion mediated by immunoglobulin]], in Mast Cells (PMID 6182749)
- Theophylline inhibits the reaction [Antigens results in increased histamine secretion mediated by immunoglobulin], in Mast Cells (PMID 2441100, 6182749)
- Theophylline inhibits the reaction [Mitoxantrone results in increased histamine secretion mediated by immunoglobulin], in Peritoneal Cavity, Mast Cells (PMID 8689388)
- Theophylline inhibits the reaction [Mitoxantrone results in increased histamine secretion mediated by immunoglobulin], in Pleural Cavity, Mast Cells (PMID 8689388)
- Theophylline inhibits the reaction [Phosphatidylserines results in increased histamine secretion mediated by immunoglobulin], in Mast Cells (PMID 6182749)
- Theophylline inhibits the reaction [p-Methoxy-N-methylphenethylamine results in increased histamine secretion mediated by immunoglobulin], in Mast Cells (PMID 6182749)
- Theophylline results in decreased histamine secretion mediated by immunoglobulin, in Mast Cells (PMID 70945)
- Theophylline results in decreased histamine secretion mediated by immunoglobulin, in Peritoneum, Mast Cells (PMID 2448357)
- ADA protein promotes the reaction [Theophylline results in increased lipid catabolic process], in Adipose Tissue (PMID 2930584)
- Amrinone promotes the reaction [Theophylline promotes the reaction [Norepinephrine results in increased lipid catabolic process]], in Adipose Tissue (PMID 2930584)
- Amrinone promotes the reaction [Theophylline results in increased lipid catabolic process], in Adipose Tissue (PMID 2930584)
- Calcium Chloride affects the reaction [Amrinone promotes the reaction [Theophylline results in increased lipid catabolic process]], in Adipose Tissue (PMID 2930584)
- Calcium Chloride affects the reaction [Theophylline results in increased lipid catabolic process], in Adipose Tissue (PMID 2930584)
- Cholera Toxin inhibits the reaction [Theophylline results in increased lipid catabolic process], in Epididymis, Adipose Tissue (PMID 1193734)
- Dinoprostone inhibits the reaction [Theophylline results in increased lipid catabolic process], in Epididymis, Adipocytes (PMID 3308432)
- hesperetin inhibits the reaction [Theophylline results in increased lipid catabolic process], in Adipocytes (PMID 8302948)
- Phenoxybenzamine inhibits the reaction [Theophylline results in increased lipid catabolic process], in Epididymis, Adipose Tissue (PMID 1193734)
- Phentolamine inhibits the reaction [Theophylline results in increased lipid catabolic process], in Epididymis, Adipose Tissue (PMID 1193734)
- Practolol inhibits the reaction [Theophylline results in increased lipid catabolic process], in Epididymis, Adipose Tissue (PMID 1193734)
- Propranolol inhibits the reaction [Theophylline results in increased lipid catabolic process], in Epididymis, Adipose Tissue (PMID 1193734)
- Propranolol inhibits the reaction [Theophylline results in increased lipid catabolic process], in Adipose Tissue, Adipocytes (PMID 1659919)
- [Theophylline co-treated with Norepinephrine] results in increased lipid catabolic process, in Adipocytes, Cells, Cultured (PMID 4306506)
- [Theophylline co-treated with POMC protein] results in increased lipid catabolic process, in Adipocytes, Cells, Cultured (PMID 4306506)
- Theophylline promotes the reaction [Norepinephrine results in increased lipid catabolic process], in Adipose Tissue (PMID 2930584)
- Theophylline results in increased lipid catabolic process, in Epididymis, Adipose Tissue (PMID 1193734)
- Theophylline results in increased lipid catabolic process, in Adipose Tissue, Adipocytes (PMID 1659919)
- Theophylline results in increased lipid catabolic process, in Adipose Tissue (PMID 2930584, 6249948)
- Theophylline results in increased lipid catabolic process, in Adipocytes (PMID 8302948)
- Theophylline results in increased lipid catabolic process, in Adipocytes, Cells, Cultured (PMID 11160373, 4306506)
- Theophylline results in increased lipid catabolic process, in Epididymis, Adipocytes (PMID 3308432)
- Calcitriol inhibits the reaction [Theophylline results in increased lipid oxidation], in Skull, Osteoblasts, Cells, Cultured (PMID 26851681)
- Calcitriol inhibits the reaction [[Theophylline results in increased lipid oxidation] which results in increased abundance of Malondialdehyde], in Skull, Osteoblasts, Cells, Cultured (PMID 26851681)
- Theophylline results in increased lipid oxidation, in Skull, Osteoblasts, Cells, Cultured (PMID 26851681)
- [Theophylline results in increased lipid oxidation] which results in increased abundance of Malondialdehyde, in Skull, Osteoblasts, Cells, Cultured (PMID 26851681)
- Theophylline inhibits the reaction [Cadmium results in increased membrane lipid catabolic process], in Saliva (PMID 12927907)
- Theophylline results in increased membrane lipid catabolic process, in Heart (PMID 15792369)
- Theophylline results in increased negative regulation of mitotic cell cycle, in Skull, Osteoblasts, Cells, Cultured (PMID 26851681)
- Theophylline inhibits the reaction [Adenosine results in increased negative regulation of synaptic transmission, GABAergic], in Nucleus Accumbens, Neurons (PMID 1678016)
- Theophylline inhibits the reaction [Adenosine results in increased negative regulation of synaptic transmission, glutamatergic], in Nucleus Accumbens, Neurons (PMID 1678016)
- Theophylline results in increased osteoclast differentiation, in Skeleton (PMID 26851681)
- Calcifediol inhibits the reaction [Theophylline results in decreased phosphate ion homeostasis], in Urine (PMID 26851681)
- Calcifediol inhibits the reaction [[Theophylline results in decreased phosphate ion homeostasis] which results in increased abundance of Phosphates], in Urine (PMID 26851681)
- Theophylline results in decreased phosphate ion homeostasis, in Urine (PMID 26851681)
- [Theophylline results in decreased phosphate ion homeostasis] which results in increased abundance of Phosphates, in Urine (PMID 26851681)
- Calcitriol inhibits the reaction [Theophylline results in increased positive regulation of apoptotic process], in Skull, Osteoblasts, Cells, Cultured (PMID 26851681)
- KT 5720 inhibits the reaction [Theophylline results in increased positive regulation of apoptotic process], in Skull, Osteoblasts, Cells, Cultured (PMID 26851681)
- Theophylline results in increased positive regulation of apoptotic process, in Skull, Osteoblasts, Cells, Cultured (PMID 26851681)
- Theophylline results in decreased positive regulation of bone mineralization, in Bone Marrow, Mesenchymal Stem Cells (PMID 26851681)
- Theophylline results in increased positive regulation of bone resorption, in Skeleton (PMID 26851681)
- Theophylline results in increased positive regulation of neuronal action potential, in Cerebral Cortex, Neurons, Cells, Cultured (PMID 29596924)
- Calcitriol inhibits the reaction [Theophylline results in increased positive regulation of reactive oxygen species biosynthetic process], in Skull, Osteoblasts, Cells, Cultured (PMID 26851681)
- Glutathione inhibits the reaction [Theophylline results in increased positive regulation of reactive oxygen species biosynthetic process], in Skull, Osteoblasts, Cells, Cultured (PMID 26851681)
- KT 5720 inhibits the reaction [Theophylline results in increased positive regulation of reactive oxygen species biosynthetic process], in Skull, Osteoblasts, Cells, Cultured (PMID 26851681)
- Theophylline results in increased positive regulation of reactive oxygen species biosynthetic process, in Skull, Osteoblasts, Cells, Cultured (PMID 26851681)
- [Caffeine affects regulation of metabolic process] which results in increased abundance of Theophylline, in Serum (PMID 31568846)
- Theophylline inhibits the reaction [Cadmium results in increased response to oxidative stress], in Saliva (PMID 12927907)
- Theophylline inhibits the reaction [Adenosine results in increased vasoconstriction], in Renal Artery (PMID 537246)
- Theophylline inhibits the reaction [Adenosine Triphosphate results in increased vasoconstriction], in Renal Artery (PMID 537246)
- Theophylline inhibits the reaction [N(6)-cyclohexyladenosine results in increased vasoconstriction], in Kidney (PMID 3559983)
- Theophylline inhibits the reaction [Oxygen deficiency results in increased vasoconstriction], in Lung (PMID 9362105)
- Theophylline promotes the reaction [Carbon Dioxide deficiency results in increased vasoconstriction], in Cerebral Cortex, Arterioles (PMID 3142892)
- Theophylline inhibits the reaction [9-(2-hydroxy-3-nonyl)adenine promotes the reaction [Oxygen deficiency results in increased vasodilation]], in Brain, Arterioles (PMID 8436613)
- Theophylline inhibits the reaction [Adenosine results in increased vasodilation], in Heart, Blood Vessels (PMID 2283195)
- Theophylline inhibits the reaction [Dipyridamole promotes the reaction [Oxygen deficiency results in increased vasodilation]], in Brain, Arterioles (PMID 8436613)
- Theophylline inhibits the reaction [Isoproterenol results in increased vasodilation], in Heart, Blood Vessels (PMID 2283195)
- Calcifediol inhibits the reaction [Theophylline affects vitamin D3 metabolic process], in Serum (PMID 26851681)
- Calcifediol inhibits the reaction [[Theophylline affects vitamin D3 metabolic process] which results in decreased abundance of Calcifediol], in Serum (PMID 26851681)
- Calcifediol inhibits the reaction [[Theophylline affects vitamin D3 metabolic process] which results in decreased abundance of Calcitriol], in Serum (PMID 26851681)
- Theophylline affects vitamin D3 metabolic process, in Serum (PMID 26851681)
- [Theophylline affects vitamin D3 metabolic process] which results in decreased abundance of Calcifediol, in Serum (PMID 26851681)
- [Theophylline affects vitamin D3 metabolic process] which results in decreased abundance of Calcitriol, in Serum (PMID 26851681)
